A KEGG ortholog group

## Functional classification
* KEGG Orthology (KO) > Brite Hierarchies > Protein families: genetic information processing > Transcription factors
* Transcription factors > Eukaryotic type > Helix-turn-helix > Tryptophan clusters Myb, Myb-like factors

This ortholog is mesoderm induction early response protein 1.
KEGG ortholog K28169
Symbol: MIER1

## Genes in model organisms
* Homo sapiens (human): MIER1
* Mus musculus (house mouse): Mier1
* Drosophila melanogaster (fruit fly): CG1620
* Caenorhabditis elegans (nematode): T07F8.4
* Rattus norvegicus (rat): Mier1
* Danio rerio (zebrafish): mier1a, mier1b

## Cross-references
* GO: 0042826 0003714

## References
* Ding Z et al. Human MI-ER1 alpha and beta function as transcriptional repressors by recruitment of histone deacetylase 1 to their conserved ELM2 domain. Mol Cell Biol 23:250-8 (2003) doi:10.1128/MCB.23.1.250-258.2003
* Derwish R et al. Differential HDAC1 and 2 Recruitment by Members of the MIER Family. PLoS One 12:e0169338 (2017) doi:10.1371/journal.pone.0169338
